Pathway figure: Base catalyzed intramolecular aldol pathway C
Paper: PMC2896295
